Cd8a (MGI:MGI:88346)
Organism: Mus musculus
Type: Gene Ontology causal activity model

Annotated activities:
- Cd8a has identical protein binding; input Cd8a [physical interaction: PMID 15749886]
- Cd8a acts causally upstream of or within positive regulation of calcium-mediated signaling [direct assay: PMID 9208839]
- Cd8a acts causally upstream of or within defense response to virus [direct assay: PMID 17277142]
- Cd8a acts causally upstream of or within T cell mediated immunity [mutant phenotype: PMID 1673361]
- Cd8a acts causally upstream of or within cytotoxic T cell differentiation [mutant phenotype: PMID 1673361]
- Cd8a acts causally upstream of or within cell surface receptor signaling pathway (occurs in T cell) [direct assay: PMID 9208839]
- Cd8a has protein binding [physical interaction: PMID 15749886]
- Cd8a has transmembrane signaling receptor activity [physical interaction: PMID 35617401]
Other statements:
- Cd8a (located in cell surface) [direct assay: PMID 14568922]
- Cd8a (located in external side of plasma membrane (part of CD8-positive, alpha-beta T cell; part of thymus)) [direct assay: PMID 15322158]
- Cd8a (located in external side of plasma membrane (part of T cell)) [direct assay: PMID 10072077]
- Cd8a (located in external side of plasma membrane (part of T cell)) [direct assay: PMID 15294943]
- Cd8a (located in external side of plasma membrane (part of T cell)) [direct assay: PMID 15795238]
- Cd8a (located in external side of plasma membrane (part of T cell)) [direct assay: PMID 1673361]
- Cd8a (located in external side of plasma membrane (part of T cell)) [direct assay: PMID 16973387]
- Cd8a (located in external side of plasma membrane (part of T cell)) [direct assay: PMID 19723499]
- Cd8a (located in external side of plasma membrane (part of T cell)) [direct assay: PMID 6610701]
- Cd8a (located in external side of plasma membrane (part of T cell)) [direct assay: PMID 7589135]
- Cd8a (located in external side of plasma membrane (part of T cell)) [direct assay: PMID 8688082]
- Cd8a (located in external side of plasma membrane (part of T cell)) [direct assay: PMID 9208839]
- Cd8a (located in external side of plasma membrane (part of blood; part of blood cell)) [direct assay: PMID 10943842]
- Cd8a (located in external side of plasma membrane (part of leukocyte)) [direct assay: PMID 20709950]
- Cd8a (located in external side of plasma membrane (part of myeloid dendritic cell)) [direct assay: PMID 15240714]
- Cd8a (located in external side of plasma membrane (part of neutrophil)) [direct assay: PMID 19349303]
- Cd8a (located in external side of plasma membrane (part of plasmacytoid dendritic cell)) [direct assay: PMID 10648399]
- Cd8a (located in external side of plasma membrane (part of spleen; part of T cell)) [direct assay: PMID 8788039]
- Cd8a (located in external side of plasma membrane (part of thymocyte)) [direct assay: PMID 18836449]
- Cd8a (located in external side of plasma membrane (part of thymus; part of CD4-positive, alpha-beta T cell)) [direct assay: PMID 15322158]
- Cd8a (located in external side of plasma membrane (part of thymus; part of T cell)) [direct assay: PMID 8788039]
- Cd8a (located in external side of plasma membrane) [direct assay: PMID 10704459]
- Cd8a (located in external side of plasma membrane) [direct assay: PMID 14609575]
- Cd8a (located in external side of plasma membrane) [direct assay: PMID 15728238]
- Cd8a (located in external side of plasma membrane) [direct assay: PMID 15843532]
- Cd8a (located in external side of plasma membrane) [direct assay: PMID 16287714]
- Cd8a (located in external side of plasma membrane) [direct assay: PMID 16455951]
- Cd8a (located in external side of plasma membrane) [direct assay: PMID 17082577]
- Cd8a (located in external side of plasma membrane) [direct assay: PMID 17277142]
- Cd8a (located in external side of plasma membrane) [direct assay: PMID 17357106]
- Cd8a (located in external side of plasma membrane) [direct assay: PMID 18776904]
- Cd8a (located in external side of plasma membrane) [direct assay: PMID 18984740]
- Cd8a (located in external side of plasma membrane) [direct assay: PMID 19838199]
- Cd8a (located in external side of plasma membrane) [direct assay: PMID 19934022]
- Cd8a (located in external side of plasma membrane) [direct assay: PMID 21460847]
- Cd8a (located in external side of plasma membrane) [direct assay: PMID 21508411]
- Cd8a (located in external side of plasma membrane) [direct assay: PMID 22072979]
- Cd8a (located in external side of plasma membrane) [direct assay: PMID 8755570]
- Cd8a (located in external side of plasma membrane) [sequence orthology: PMID 17213291]